MNXR170825: reaction in the MetaNetX namespace

Reaction: pyruvate + a 2'-deoxyribonucleoside 5'-triphosphate = a 2'-deoxyribonucleoside 5'-diphosphate + phosphoenolpyruvate
Not balanced or not checked.
Compounds:
- pyruvate (MNXM23; chebi:15361), C3H3O3, charge -1, SMILES CC(=O)C(=O)[O-]
- a 2'-deoxyribonucleoside 5'-triphosphate (MNXM96330; chebi:61560), C5H8O12P3*, charge -4, SMILES [*][C@H]1C[C@H](O)[C@@H](COP(=O)([O-])OP(=O)([O-])OP(=O)([O-])[O-])O1
- a 2'-deoxyribonucleoside 5'-diphosphate (MNXM732586; chebi:73316), C5H8O9P2*, charge -3, SMILES [*][C@H]1C[C@H](O)[C@@H](COP(=O)([O-])OP(=O)([O-])[O-])O1
- phosphoenolpyruvate (MNXM73; chebi:58702), C3H2O6P, charge -3, SMILES C=C(OP(=O)([O-])[O-])C(=O)[O-]

The same reaction in each source database:
- Rhea 56964: a 2'-deoxyribonucleoside 5'-triphosphate + pyruvate = a 2'-deoxyribonucleoside 5'-diphosphate + phosphoenolpyruvate + H(+)
